A pathway in Homo sapiens.

Steps of the pathway (the order is not curated; it follows the arrows of the diagram):
1. HRAS leads to (BRAF, RAF1, ARAF)
2. (BRAF, RAF1, ARAF) leads to (MAP2K1 {P at Ser218, P at Ser222}, MAP2K2 {P at Ser226, P at Ser222})
3. (MAP2K1 {P at Ser218, P at Ser222}, MAP2K2 {P at Ser226, P at Ser222}) leads to MAPK1 {P at Tyr187, P at Thr185}
4. MAPK1 {P at Tyr187, P at Thr185} leads to MSK1 (RPS6KA5) {P at Thr581} [nucleus]
5. MSK1 (RPS6KA5) {P at Thr581} [nucleus] -> MYC [nucleus] (transcription/translation)
6. MYC [nucleus] -> (CCND1, CDK4) (transcription/translation)
7. Normal urothelium leads to Hyperplasia (dashed line)
8. Hyperplasia leads to Low-grade non-invasive papillary tumor (dashed line)
9. Low-grade non-invasive papillary tumor leads to Recurrence (dashed line)
10. Recurrence leads to Invasive tumor (High-grade) (dashed line)
11. Invasive tumor (High-grade) leads to Metastasis (dashed line)
12. Normal urothelium leads to CIS / dysplasia (dashed line)
13. CIS / dysplasia leads to Invasive tumor (High-grade) (dashed line)
14. FGFR3 leads to (HRAS, NRAS, KRAS) (dashed line)
15. (HRAS, NRAS, KRAS) leads to (BRAF, RAF1, ARAF)
16. (HRAS, NRAS, KRAS) leads to PI3K (PMID 24122582)
17. Promoter methylation [nucleus] -> (DAPK1, DAPK2, DAPK3) (transcription/translation)
18. Promoter methylation [nucleus] -> RASSF1 [nucleus] (transcription/translation)
19. Promoter methylation [nucleus] -> CDKN2A [nucleus] (transcription/translation)
20. (DAPK1, DAPK2, DAPK3) is converted to (DAPK1, DAPK2, DAPK3)
21. (DAPK1, DAPK2, DAPK3) inhibits MAPK1 {P at Tyr187, P at Thr185}
22. RASSF1 [nucleus] is converted to RASSF1
23. RASSF1 inhibits (HRAS, NRAS, KRAS)
24. CDKN2A [nucleus] inhibits MDM2 [nucleus]
25. MDM2 [nucleus] inhibits TP53 [nucleus]
26. TP53 [nucleus] -> CDKN1A [nucleus] (transcription/translation)
27. TP53 [nucleus] -> THBS1 [nucleus] (transcription/translation)
28. CDKN1A [nucleus] inhibits (CCND1, CDK4)
29. THBS1 [nucleus] leads to [Angiogenesis] [nucleus] (dashed line)
30. CDKN2A [nucleus] inhibits (CCND1, CDK4)
31. CCND1 [nucleus] leads to RB1 {P at Ser780} [nucleus]
32. RB1 {P at Ser780} [nucleus] binds E2F1 [nucleus]
33. E2F1 [nucleus] leads to G1/S progression [nucleus]
34. SRC <=> UPK3A
35. SRC is converted to (MMP2, MMP9)
36. (MMP2, MMP9) is converted to HBEGF
37. HBEGF leads to EGFR
38. EGFR leads to [ErbB signaling pathway] (dashed line)
39. [ErbB signaling pathway] -> VEGFA [nucleus] (transcription/translation)
40. [ErbB signaling pathway] -> (MMP1, MMP2, MMP9) (transcription/translation)
41. [ErbB signaling pathway] -> IL8 (CXCL8) [nucleus] (transcription/translation)
42. VEGFA [nucleus] leads to Endothelial cell proliferation [nucleus] (dashed line)
43. VEGFA [nucleus] leads to Endothelial cell migration [nucleus] (dashed line)
44. Endothelial cell proliferation [nucleus] leads to [Angiogenesis] [nucleus] (dashed line)
45. Endothelial cell migration [nucleus] leads to [Angiogenesis] [nucleus] (dashed line)
46. (MMP1, MMP2, MMP9) leads to Degradation of extracellular matrix [nucleus] (dashed line)
47. Degradation of extracellular matrix [nucleus] leads to Endothelial cell migration [nucleus] (dashed line)
48. IL8 (CXCL8) [nucleus] leads to Chemoattraction of endothelial cells [nucleus] (dashed line)
49. Chemoattraction of endothelial cells [nucleus] leads to Endothelial cell migration [nucleus] (dashed line)
50. MMP2 is converted to UPK3A
51. EGF leads to (EGFR, ERBB2)
52. ERBB2 leads to (HRAS, NRAS, KRAS) (dashed line)
53. Reduced expression leads to CDH1 (dashed line)
54. CDH1 leads to Defect in cell-cell adhesion (dashed line)
55. TYMP leads to Oxidative stress (dashed line)
56. Oxidative stress -> VEGFA [nucleus] (transcription/translation)
57. Oxidative stress -> (MMP1, MMP2, MMP9) (transcription/translation)
58. Oxidative stress -> IL8 (CXCL8) [nucleus] (transcription/translation)

Also drawn, without a connecting line: (p85-Beta (PIK3R2), p85-ALPHA (PIK3R1))

Gene products (40): DAPK1, CCND1, E2F1, VEGFA, FGFR3, EGF, MYC, CDH1, DAPK2, THBS1, EGFR, CDKN1A, RPS6KA5, CDKN2A, CXCL8, ERBB2, PIK3R2, MMP1, BRAF, MDM2, DAPK3, HRAS, TP53, TYMP, RB1, PIK3R1, RASSF1, CDK4, NRAS, KRAS, RAF1, ARAF, MMP2, MMP9, HBEGF, UPK3A, SRC, MAP2K1, MAP2K2, MAPK1

Pathway name: Bladder cancer
Homo sapiens pathway, WikiPathways WP2828
Classified as: cancer pathway; bladder urothelial cell; cancer; papillary renal cell carcinoma; urinary bladder cancer; bladder disease; disease pathway

The urothelium covers the luminal surface of almost the entire urinary tract, extending from the renal pelvis, through the ureter and bladder, to the proximal urethra. The majority of urothelial carcinomas are bladder carcinomas, and urothelial carcinomas of the renal pelvis and ureter account for only approximately 7% of the total. Urothelial tumors arise and evolve through divergent phenotypic pathways. Some tumors progress from urothelial hyperplasia to low-grade non-invasive superficial papillary tumors. More aggressive variants arise either from flat, high-grade carcinoma in situ (CIS) and progress to invasive tumors, or they arise de novo as invasive tumors. Low-grade papillary tumors frequently show a constitutive activation of the receptor tyrosine kinase-Ras pathway, exhibiting activating mutations in the HRAS and fibroblast growth factor receptor 3 (FGFR3) genes. In contrast, CIS and invasive tumors frequently show alterations in the TP53 and RB genes and pathways. Invasion and metastases are promoted by several factors that alter the tumor microenvironment, including the aberrant expression of  E-cadherins (E-cad), matrix metalloproteinases (MMPs), angiogenic factors such as vascular endothelial growth factor (VEGF). Phosphorylation sites were added based on information from PhosphoSitePlus (R), https://www.phosphosite.org.

Proteins on this pathway have targeted assays available via the CPTAC Assay Portal.

Linked pathways: p53 signaling pathway; ErbB signaling pathway; Cell cycle; MAPK signaling pathway; Adherens junction; VEGF signaling pathway; Angiogenesis
Diagram labels: Urothelial cell; Legend; Activating mutation; Nucleus; Inactivating mutation
Notes on components:
- MYC: "C-MYC" originally
Literature for components:
- FGFR3: PMID 16474624, 22899908, 23175443
- p85-ALPHA (PIK3R1): PMID 22417847
References:
- Hornbeck PV et al. (2015) PhosphoSitePlus, 2014: mutations, PTMs and recalibrations. Nucleic Acids Res. PMID 25514926
- Wolf EM et al. (2005) Mechanisms of Disease: genetic and epigenetic alterations that drive bladder cancer. http://www.ncbi.nlm.nih.gov/pubmed/16474624. PMID 16474624
- Juanpere N et al. (2012) Mutations in FGFR3 and PIK3CA, singly or combined with RAS and AKT1, are associated with AKT but not with MAPK pathway activation in urothelial bladder cancer. Hum Pathol. PMID 22417847
- di Martino E et al. (2012) A Decade of FGF Receptor Research in Bladder Cancer: Past, Present, and Future Challenges. Adv Urol. PMID 22899908
- Bladder Cancer Pathway http://www.genome.jp/dbget-bin/www_bget?pathway:map05219. KEGG Pathway map05219
- Calderaro J et al. (2014) PI3K/AKT pathway activation in bladder carcinogenesis. Int J Cancer. PMID 24122582
- Williams SV et al. (2013) Oncogenic FGFR3 gene fusions in bladder cancer. Hum Mol Genet. PMID 23175443